Curated chemical-gene interactions, Comparative Toxicogenomics Database
Organism: Mus musculus

The compound analog results in decreased activity of protein:
- Ache, Bche, Ces1c (PMID 22209767)

Interactions in context:
- RGN protein results in increased hydrolysis of the compound (PMID 20176006)

Compound: cyclohexyl methylphosphonofluoridate (MeSH C053914)
